Clonidine
Equus caballus, Comparative Toxicogenomics Database, MeSH D003000

Clonidine binds to protein:
- NISCH (PMID 24120658)
